Pathway figure: VDR-dependent and auxiliary pathways that lead to deltanoid-induced monocytic differentiation of myeloid leukemia cells
Paper: The rationale for deltanoids in therapy for myeloid leukemia: Role of KSR–MAPK–C/EBP pathway. George P. Studzinski, et al. J Steroid Biochem Mol Biol. ;97(1-2):47. PMC2814418, F8
Possible Homo sapiens genes, matched automatically to the figure's text: VDR, EBP, CD14, MSE

Caption: Schematic representation of VDR-dependent and auxiliary pathways that lead to deltanoid-induced monocytic differentiation of myeloid leukemia cells. Deltanoids entering the cell activate p50VDR, as indicated by an asterisk. This results in modulation of the activity of genes containing VDREs by the VDR/RXR heterodimers and by the activation of differentiation–auxiliary pathways that include the three principle MAPK signaling cascades. KSR-1 may amplify the mitogen-activated Raf–MEK–ERK pathway, the MAPK cascade upregulated in the initial phase of deltanoid-induced monocytic differentiation [,] and may result in phosphorylation of C/EBPβ. The source of the activation of JNK and p38 pathways is currently unclear, but it appears that the p38 pathway has a negative effect on differentiation. The suggested involvement of the transcription factor AP-1 [] and of the cell cycle controlling protein pRb [] have not been discussed in this paper. The C/EBPβ appears to be an effector of monocytic differentiation, perhaps through a C/EBP element in the promoter of the gene encoding CD14, a monocyte-specific protein []. Another monocyte-specific protein, MSE, is also upregulated by deltanoids, but the mechanism is still unknown.
